3-Methylpyrrole-2,4-dicarboxylic acid (cpd09220) in ModelSEED biochemistry

formula C7H5NO4, charge -2, mass 167.0; SMILES Cc1c(C(=O)[O-])c[nH]c1C(=O)[O-]; InChIKey DVIKMLHVAWYDMS-UHFFFAOYSA-L

KEGG C12477

Consumed in:
- ATP + 3-Amino-4,7-dihydroxy-8-methylcoumarin + 3-Methylpyrrole-2,4-dicarboxylic acid <=> PPi + AMP + Coumeroic acid (rxn04592)
- ATP + 3-Amino-4,7-dihydroxycoumarin + 3-Methylpyrrole-2,4-dicarboxylic acid <=> PPi + AMP + 5-[[(4,7-Dihydroxy-2-oxo-2H-1-benzopyran-3-yl)amino]carbonyl]-4-methyl-1H-pyrrole-3-carboxylate (rxn39770)